NME4 (non-metastatic cells 4, protein expressed in)
Signalling relations curated in SPIKE. Organism: Homo sapiens.

- Upstream: MYC activates (+) NME4 by transcription regulation. MYC putative target genes [Zeller 2006, PMID 17093053]
- Interacts with: NME1 (IP) [PMID 16189514]; TRIP13 (IP) [PMID 16189514]